coumarin
Helicoverpa armigera, Comparative Toxicogenomics Database, MeSH C030123

Coumarin results in increased activity of protein:
- ACHE (PMID 30765054)

Effects on cell and tissue processes:
- [coumarin results in increased positive regulation of hydrolase activity] which results in increased carboxylic ester hydrolase activity, in Intestines (PMID 30765054)
- [coumarin results in increased positive regulation of hydrolase activity] which results in increased carboxylic ester hydrolase activity, in Fat Body (PMID 30765054)
- [coumarin results in increased positive regulation of transferase activity] which results in increased glutathione transferase activity, in Intestines (PMID 30765054)
- [coumarin results in increased positive regulation of transferase activity] which results in increased glutathione transferase activity, in Fat Body (PMID 30765054)
- [coumarin results in increased positive regulation of oxidoreductase activity] which results in increased oxidoreductase activity, acting on paired donors, with incorporation or reduction of molecular oxygen, reduced flavin or flavoprotein as one donor, and incorporation of one atom of oxygen, in Intestines (PMID 30765054)
- [coumarin results in increased positive regulation of oxidoreductase activity] which results in increased oxidoreductase activity, acting on paired donors, with incorporation or reduction of molecular oxygen, reduced flavin or flavoprotein as one donor, and incorporation of one atom of oxygen, in Fat Body (PMID 30765054)
- coumarin results in increased positive regulation of hydrolase activity, in Intestines (PMID 30765054)
- coumarin results in increased positive regulation of hydrolase activity, in Fat Body (PMID 30765054)
- coumarin results in increased positive regulation of oxidoreductase activity, in Intestines (PMID 30765054)
- coumarin results in increased positive regulation of oxidoreductase activity, in Fat Body (PMID 30765054)
- coumarin results in increased positive regulation of transferase activity, in Intestines (PMID 30765054)
- coumarin results in increased positive regulation of transferase activity, in Fat Body (PMID 30765054)
- coumarin results in decreased response to insecticide, in Body Regions (PMID 30765054)
- [coumarin results in decreased response to insecticide] which results in decreased susceptibility to Methomyl, in Body Regions (PMID 30765054)
